Kinetic measurements of one enzymatic reaction
Pseudomonas putida: (S)-mandelate dehydrogenase (EC 1.1.99.31), mdlB (P20932). Source: Role of glycine 81 in (S)-mandelate dehydrogenase from Pseudomonas putida in substrate specificity and oxidase activity (PMID 15311930).
  - forward direction; recombinant; pH 7.5, 20 °C; Km(2-Hydroxyvalerate) 0.0153 M, kcat 0.36 ± 0.01 s^-1
  - forward direction

Reaction: Riboflavin-5-phosphate + 2-Hydroxyvalerate <-> 2-Oxopentanoate + Reduced FMN (SABIO-RK)
MetaNetX Reaction: MNXR132820